MNXR148229: secondary alcohol:NADP+ oxidoreductase

Reaction: H(+) + Ketone + NADPH = NADP(+) + a secondary alcohol
Mass and charge balanced.
EC numbers: 1.1.1.184 (carbonyl reductase (NADPH))

The same reaction in each source database:
- KEGG R03557 (secondary alcohol:NADP+ oxidoreductase): Secondary alcohol + NADP+ <=> Ketone + NADPH + H+
